Curated chemical-gene interactions, Comparative Toxicogenomics Database
Organism: Bos taurus

Interactions in context:
- the compound inhibits the reaction [[Glucose results in increased chemical synthesis of Superoxides] which results in decreased activity of GAPDH protein] (PMID 11050244)
- the compound inhibits the reaction [Glucose results in decreased phosphorylation of SP1 protein] (PMID 11050244)
- the compound inhibits the reaction [Glucose results in increased O-linked glycosylation of SP1 protein] (PMID 11050244)

Compound: manganese(III)-tetrakis(4-benzoic acid)porphyrin (MeSH C097284)
